Multiple signaling pathways in Sertoli cells: recent findings in spermatogenesis
Multiple signaling pathways in Sertoli cells: recent findings in spermatogenesis. Fei-Da Ni, et al. Cell Death Dis. 2019 Aug;10(8):541. PMC6637205, F2

Members of TGF-β family activate the pathway via binding to TGFβRII and recruiting TGFβRI. Different TGF-βs bind to their corresponding receptor complexes, but all activated TGFβRI can phosphorylate members of Smad family, which are divided into 3 subfamilies including the receptor-regulated Smads (R-Smads, Smad1, 2, 3, 5, 8), the common Smad (Co-Smad, Smad4), and the inhibitory Smads (I-Smads, Smad6, 7). After TGFβRI phosphorylates R-Smad, R-Smad will detach from TGFβRI and bind to Smad4. Then the heteromeric complex translocates into the nucleus, binds to the promoter region and alters transcription of target gene with co-factors. (Red) Activin binds to type IIA activin receptor to activate the activin/Smad2/Smad3 pathway, then expression levels of Gja1 and Serpina5 rise to affect SCs maturation. BMP4 activates the BMP4/Smad1/Smad5 pathway via binding with BMPRII, and then promotes DNA synthesis and SCs proliferation (purple). Both TGF-β2 and TGF-β3 will inhibit the JAM-B expression level. TGF-β3 lowers the JAM-B protein level via activating TGF-β3/Smad2/Smad3 pathways to induce the ubiquitin–proteasome degradation (orange). TGF-β2 activates Smad3 (green). Then Smad3 can compete with Sp1 and Sp3 and inhibit the JAM-B transcription

Possible Homo sapiens genes, matched automatically to the figure's text: SMAD2, SMAD3, SMAD4, SP3, SP1, SMAD5, SMAD1, FGF21, BMP4, SERPINA5
Possible Mus musculus genes, matched automatically to the figure's text: Actr2, Smad2, Smad3, Smad4, Sp3, Sp1, Smad5, Smad1, Fgf21, Bmp4, Tgfb3, Serpina5
